# GGPS1
Organism: Homo sapiens
Protein name: Geranylgeranyl pyrophosphate synthase

Ligands in cell-cell communication lists:
1. Geranylgeranyl-PP: listed by MEBOCOST; metabolite enzyme